Organism: Homo sapiens

Regulation collected from pathway and interaction resources:
1. SEMA3E (Semaphorin-3E) activates [this gene product] [CellChatDB, CellPhoneDB, CellTalkDB, EMBRACE, Fantom5, HPMR, ICELLNET, Lit-BM-17, Ramilowski2015, SPIKE, STRING, Wang, connectomeDB2020, iTALK; PMID 15550623, 22325954, 19887479, 26633812, 20664171, 21724832, 17318185]
2. SEMA4A (Semaphorin-4A) acts on [this gene product] [CellPhoneDB, CellTalkDB, EMBRACE, Fantom5, HPRD, ICELLNET, Lit-BM-17, Ramilowski2015, SPIKE, STRING, UniProt, connectomeDB2020, iTALK; PMID 17318185, 22325954, 26633812, 11245885]
3. SEMA3C (Semaphorin-3C) acts on [this gene product] [CellChatDB, CellTalkDB, Cellinker, EMBRACE, Fantom5, Ramilowski2015, STRING, connectomeDB2020, iTALK; PMID 27439112, 27533782, 15239958]
4. CD14 (Monocyte differentiation antigen CD14) acts on [this gene product] [Cellinker; PMID 32589946]
5. SEMA3D (Semaphorin-3D) acts on [this gene product] [CellTalkDB; PMID 31163177]
6. AR (Androgen receptor) regulates transcription of [this gene product] [HTRIdb; PMID 20610535]
7. Binding partners, no direction known: MACF1 [HPRD, SPIKE; PMID 12421765, 17145710]; MACF1 [HPRD, SPIKE; PMID 12421765, 17145710]

Intercellular roles and location: adhesion, cell adhesion, cell surface, cell surface ligand, extracellular, intracellular, plasma membrane, plasma membrane transmembrane, receptor, transmembrane, transmembrane predicted

Target: PLXND1
Identifier: Q9Y4D7
Protein name: Plexin-D1